mkh1
Schizosaccharomyces pombe, Gene Ontology annotations (PomBase)

Regulator gene: SPAC1F3.02c, MEK kinase (MEKK) Mkh1

Targets (1):
- pek1 (SPBC543.07), MAP kinase kinase Pek1: target of MAP kinase kinase kinase activity, mutant phenotype, during or as part of cell integrity MAPK cascade, PMID 10365961
